Carbinoxamine H1-Antihistamine Blood Vessel Constriction Action Pathway (SMP0174988)

Organism: Homo sapiens
Category: Metabolite Pathway / Drug Action

Summary
Carbinoxamine is an H1-antihistamine. H1-antihistamines interfere with the agonist action of histamine at the H1 receptor and are administered to attenuate inflammatory process in order to treat conditions such as allergic rhinitis, allergic conjunctivitis, and urticaria. H1-antihistamines act on H1 receptors in T-cells to inhibit the immune response, in blood vessels to constrict dilated blood vessels, and in smooth muscles of lungs and intestines to relax those muscles. Allergies causes blood vessel dilation which causes swelling (edema) and fluid leakage. Carbinoxamine inhibits the H1 histamine receptor on blood vessel endothelial cells. This normally activates the Gq signalling cascade which activates phospholipase C which catalyzes the production of Inositol 1,4,5-trisphosphate (IP3) and Diacylglycerol (DAG). Because of the inhibition, IP3 doesn't activate the release of calcium from the sarcoplasmic reticulum, and DAG doesn't activate the release of calcium into the cytosol of the endothelial cell. This causes a low concentration of calcium in the cytosol, and it, therefore, cannot bind to calmodulin. Calcium bound calmodulin is required for the activation of the calmodulin-binding domain of nitric oxide synthase. The inhibition of nitric oxide synthesis prevents the activation of myosin light chain phosphatase. This causes an accumulation of myosin light chain-phosphate which causes the muscle to contract and the blood vessel to constrict, decreasing the swelling and fluid leakage from the blood vessels caused by allergens.

Proteins
Protein kinase C alpha type (PRKCA, P17252); Histamine H1 receptor (HRH1, P35367); Nitric oxide synthase, endothelial (NOS3, P29474); Voltage-dependent P/Q-type calcium channel subunit alpha-1A (CACNA1A, O00555); Voltage-dependent L-type calcium channel subunit beta-1 (CACNB1, Q02641); Voltage-dependent calcium channel subunit alpha-2/delta-2 (CACNA2D2, Q9NY47); Inositol 1,4,5-trisphosphate receptor type 1 (ITPR1, Q14643); Myosin light chain 3 (MYL3, P08590); Calmodulin-1 (CALM1, P0DP23); Myosin light chain kinase, smooth muscle (MYLK, Q15746); Phospholipase; Calmodulin

Genes in the diagram
GNAQ, PLCB1, PPP1CB

Compounds and other labels in the diagram
Activation; Calcium; Carbinoxamine; Citrulline; diacylglycerol; FAD; Flavin Mononucleotide; Histamine; Hydrogen Ion; Inhibition; Inositol 1,4,5-trisphosphate; L-Arginine; Magnesium; Manganese; NADP; NADPH; Nitric oxide; Oxygen; Phosphatidylinositol 4,5-bisphosphate; Protein; Tetrahydrobiopterin; Water

References
PMID 22035879, PMID 7913608, PMID 2174351, PMID 11752352, PMID 2890562, PMID 6701456, PMID 6387510, PMID 1678430, PMID 6449094, PMID 29126136, PMID 6385987, PMID 7925473, PMID 12508121, PMID 3417683, PMID 3357795, PMID 2789520, PMID 11118617